Isopentenyl diphosphate biosynthesis via DXP pathway in Citrifermentans bemidjiense (strain ATCC BAA-1014 / DSM 16622 / JCM 12645 / Bem) (Geobacter bemidjiensis)

Class: Isoprenoid biosynthesis

Sub-pathway: isopentenyl diphosphate from 1-deoxy-D-xylulose 5-phosphate
Step 1 of 6: 1-deoxy-D-xylulose 5-phosphate reductoisomerase, gene dxr (Gbem_2750), UniProt B5EHV5, EC 1.1.1.267
  1-deoxy-D-xylulose 5-phosphate + NADPH + H(+) => 2-C-methyl-D-erythritol 4-phosphate + NADP(+) [RHEA:13717]
  Cofactors: Mg(2+), Mn(2+)
  Evidence for the pathway: by sequence model
Step 3 of 6: 4-diphosphocytidyl-2-C-methyl-D-erythritol kinase, gene ispE (Gbem_2775), UniProt B5EHY0, EC 2.7.1.148
  4-CDP-2-C-methyl-D-erythritol + ATP = 4-CDP-2-C-methyl-D-erythritol 2-phosphate + ADP + H(+) [RHEA:18437]
  Evidence for the pathway: by sequence model
Step 6 of 6: 4-hydroxy-3-methylbut-2-enyl diphosphate reductase, gene ispH (Gbem_3256), UniProt B5E9S9, EC 1.17.7.4
  isopentenyl diphosphate + 2 oxidized [2Fe-2S]-[ferredoxin] + H2O = (2E)-4-hydroxy-3-methylbut-2-enyl diphosphate + 2 reduced [2Fe-2S]-[ferredoxin] + 2 H(+) [RHEA:24488]
  dimethylallyl diphosphate + 2 oxidized [2Fe-2S]-[ferredoxin] + H2O = (2E)-4-hydroxy-3-methylbut-2-enyl diphosphate + 2 reduced [2Fe-2S]-[ferredoxin] + 2 H(+) [RHEA:24825]
  Cofactors: [4Fe-4S] cluster
  Function: Catalyzes the conversion of 1-hydroxy-2-methyl-2-(E)-butenyl 4-diphosphate (HMBPP) into a mixture of isopentenyl diphosphate (IPP) and dimethylallyl diphosphate (DMAPP). Acts in the terminal step of the DOXP/MEP pathway for isoprenoid precursor biosynthesis.
  Evidence for the pathway: by sequence model
